MNXR104112: R total flux 2 position

Reaction: R group 2 Coenzyme A (MNXM162348) + R group 4 Coenzyme A (MNXM162708) = 2 Rtotalcoa c (MNXM4801)
Not balanced or not checked.
Compounds:
- R group 2 Coenzyme A (MNXM162348; biggM:R2coa_cho)
- R group 4 Coenzyme A (MNXM162708; biggM:R4coa_cho)
- Rtotalcoa c (MNXM4801; biggM:Rtotalcoa), C22H31N7O17P3S*, charge -4, SMILES [*]C(=O)SCCNC(=O)CCNC(=O)[C@H](O)C(C)(C)COP(=O)([O-])OP(=O)([O-])OC[C@H]1O[C@@H](N2C=NC3=C2N=CN=C3N)[C@H](O)[C@@H]1OP(=O)([O-])[O-]

The same reaction in each source database:
- BiGG RTOT_2_cho (R total flux 2 position): 2 Rtotal2coa c = R group 2 Coenzyme A + R group 4 Coenzyme A
